3-Fluorocyclohexadiene-cis,cis-1,2-diol-1-carboxylate (cpd15182) in ModelSEED biochemistry

formula C7H6FO4, charge -1, mass 173.0; SMILES O=C([O-])[C@@]1(O)C=CC=C(F)[C@@H]1O; InChIKey QDUOLNJDJPSHJC-CAHLUQPWSA-M

KEGG C16478

Formed in:
- NADH + O2 + H+ + 3-Fluorobenzoate => NAD + 3-Fluorocyclohexadiene-cis,cis-1,2-diol-1-carboxylate (rxn07896, EC 1.14.12.10)
Consumed in:
- NAD + 3-Fluorocyclohexadiene-cis,cis-1,2-diol-1-carboxylate <=> NADH + CO2 + 3-Fluorocatechol (rxn07899, EC 1.3.1.25)